A compound

Properties
* Formula: C54H89N2O25P2R7

Reactions
* this compound + 2 H2O <=> 3-Hydroxyacyl group of bacterial toxin + 2 Fatty acid (R05792, EC 3.1.1.77)

Name of this compound: 3-(Acyloxy)acyl group of bacterial toxin
KEGG compound C11547

Comment
* Generic compound in reaction hierarchy

Cross-references
* PubChem: 13714
